Proposed scheme for teichoic acid synthesis in S
Lesions in Teichoic Acid Biosynthesis in Staphylococcus aureus Lead to a Lethal Gain of Function in the Otherwise Dispensable Pathway . Michael A. D'Elia, et al. J Bacteriol. 2006 Jun;188(12):4183-4189. PMC1482942, F1

Proposed scheme for teichoic acid synthesis in S. aureus. (A) The chemical structure for the completed polymer covalently bound to N-acetylmuramic acid is depicted. The repeating ribitol-5-phosphate polymer is often replaced by d-alanine or glucose (R2 and R3). (B) S. aureus teichoic acid comprises a polymer composed of a disaccharide containing N-acetylglucosamine-1-phosphate (filled oval) and N-acetylmannosamine (open oval), 3 units of glycerol-3-phosphate (square), and ∼30 repeating ribitol-5-phosphate (octagon) units. These polymers are synthesized in a stepwise manner on the cytoplasmic face of the cell membrane onto undecaprenyl-phosphate (wavy line). Following synthesis, the entire polymer is exported out of the cell and attached to N-acetylmuramic acid of peptidoglycan.
